MNXR143837: RXN-12698.c

Reaction: UDP + H(+) + 1-naphthyl beta-D-glucoside = UDP-alpha-D-glucose + 1-naphthol
Mass and charge balanced.
EC numbers: 2.4.1.35 (phenol beta-glucosyltransferase)

The same reaction in each source database:
- MetaCyc RXN-12698: UDP-alpha-D-glucose + 1-naphthol => 1-naphthol glucoside + UDP + H+
- ModelSEED rxn23114 (RXN-12698.c): 1-Naphthol + UDP-GLUCOSE = UDP + 1-naphthol glucoside
- ModelSEED rxn37169 (RXN-12698.c.metaexp.CPD-12575): UDP-glucose + 1-Naphthol = UDP + 1-naphthol glucoside
